LIPT1, lipoyltransferase 1 (Homo sapiens)

Lipid-related gene in the LIPID MAPS Proteome Database (LMP006799). Gene ID 51601. UniProt Q9Y234.

Synonyms: -
Alternate names: lipoyltransferase 1, mitochondrial; lipoyl ligase; lipoate biosynthesis protein
Map Location: 2q11.2
EC Number: 2.3.1.-
Summary: The process of transferring lipoic acid to proteins is a two-step process. The first step is the activation of lipoic acid by lipoate-activating enzyme to form lipoyl-AMP. For the second step, the protein encoded by this gene transfers the lipoyl moiety to apoproteins. Alternative splicing results in multiple transcript variants. A related pseudogene has been identified on chromosome 13. Read-through transcription also exists between this gene and the neighboring downstream mitochondrial ribosomal protein L30 (MRPL30) gene. [provided by RefSeq, Mar 2011]
Catalytic Activity: Lipoyl-AMP + protein = protein N(6)- (lipoyl)lysine + AMP.
Function: Catalyzes the transfer of the lipoyl group from lipoyl- AMP to the specific lysine residue of lipoyl domains of lipoate- dependent enzymes.
Pathway: Protein modification; protein lipoylation via exogenous pathway; protein N(6)-(lipoyl)lysine from lipoate: step 2/2.
Similarity: Belongs to the LplA family.
Similarity: Contains 1 BPL/LPL catalytic domain.
Subcellular Location: Mitochondrion.
Tissue Specificity: Highly expressed in skeletal muscle and heart, moderately in kidney and pancreas, and detected at lower levels in liver, brain, placenta and lung.
KEGG pathways: Lipoic acid metabolism; Metabolic pathways
BioCyc pathways: lipoate biosynthesis and incorporation II
GO function: transferase activity, transferring acyl groups (IEA)
GO process: cellular protein modification process (TAS); lipid metabolic process (TAS); protein lipoylation (IEA)
GO component: mitochondrion (IEA)
Domains: Biotin/lipoate A/B protein ligase; Lipoyltransferase/lipoate-protein ligase